microRNA: mmu-miR-1192
Species: Homo sapiens
Database: miRTarBase
Content: experimentally tested microRNA to target interactions; genes are those of the organism named

Repressed targets with strong evidence (1):
- HBEGF (heparin binding EGF like growth factor): Luciferase reporter assay, qRT-PCR, Western blot (site CCAUUGAACCCACUGGUUUGUUU, UUGUUGUUUUUGUUUGUUUGUUU); PMID 24136232
